Regulon: Aave_3515 regulon
Organism: Rhodoferax ferrireducens DSM 15236
Source: RegPrecise 3
Regulator type: Transcription factor
Size: 7 genes in 2 operons
Method: comparative genomics reconstruction; positions are relative to the first gene's start codon
Regulator family: GntR/Others
Regulator locus tag: Rfer_0874
Regulog: Aave_3515 - Comamonadaceae

Regulated operons:
Operon Aave_3515
  Site: TATTGTTGAACAATT at -216 (score 4.9)
  Aave_3515 (Rfer_0874): Transcriptional regulator, GntR family
Operon COG3819-COG3817-pcp-COG1540-alhAB-alhC
  Site: AATTGTTCAACAATA at -72 (score 4.9)
  COG3819 (Rfer_0873): integral membrane protein
  COG3817 (Rfer_0872): integral membrane protein
  pcp (Rfer_0871): Pyrrolidone-carboxylate peptidase (EC 3.4.19.3)
  COG1540 (Rfer_0870): Uncharacterized proteins, homologs of lactam utilization protein B
  alhAB (Rfer_0869): Putative allophanate hydrolase 2, subunits 1 and 2 fusion (EC 3.5.1.54)
  alhC (Rfer_0868): Urea carboxylase (EC 6.3.4.6)
